EC 2.6.1.9: histidinol-phosphate transaminase (BRENDA)
Reaction: L-Histidinol phosphate + 2-oxoglutarate = 3-(Imidazol-4-yl)-2-oxopropyl phosphate + L-glutamate
Class: Transferases > Transferring nitrogenous groups > Transaminases
Synonyms: aminotransferase, histidinol phosphate, AtHPA1, glutamic-imidazoleacetol phosphate transaminase, HisC, HisC2, histidine:imidazoleacetol phosphate transaminase, histidinol phosphate aminotransferase, histidinol-phosphate aminotransferase, HspAT, IAP transaminase, imidazoleacetol phosphate transaminase, imidazolylacetolphosphate aminotransferase, imidazolylacetolphosphate transaminase, L-histidinol phosphate aminotransferase, Rv1600
BRENDA pathways: (S)-reticuline biosynthesis; heme metabolism; histidine metabolism; leucine metabolism; phenylalanine metabolism; tryptophan metabolism; tyrosine metabolism
KEGG pathways: Biosynthesis of secondary metabolites; Glucosinolate biosynthesis; Histidine metabolism; Isoquinoline alkaloid biosynthesis; Novobiocin biosynthesis; Phenylalanine metabolism; Phenylalanine, tyrosine and tryptophan biosynthesis; Tropane, piperidine and pyridine alkaloid biosynthesis; Tryptophan metabolism; Tyrosine metabolism; Ubiquinone and other terpenoid-quinone biosynthesis; Valine, leucine and isoleucine biosynthesis; Valine, leucine and isoleucine degradation
MetaCyc pathways: (S)-reticuline biosynthesis I; 3-(4-hydroxyphenyl)pyruvate biosynthesis; 3-(imidazol-5-yl)lactate salvage; 4-hydroxybenzoate biosynthesis I (eukaryotes); L-histidine biosynthesis; L-histidine degradation IV; L-leucine biosynthesis; L-leucine degradation I; L-leucine degradation III; L-leucine degradation IV (reductive Stickland reaction); L-leucine degradation V (oxidative Stickland reaction); L-phenylalanine biosynthesis I; L-phenylalanine degradation II (anaerobic); L-phenylalanine degradation III; L-phenylalanine degradation IV (mammalian, via side chain); L-phenylalanine degradation VI (reductive Stickland reaction); L-tryptophan degradation IV (via indole-3-lactate); L-tryptophan degradation VIII (to tryptophol); L-tryptophan degradation XIII (reductive Stickland reaction); L-tyrosine biosynthesis I; L-tyrosine degradation I; L-tyrosine degradation II; L-tyrosine degradation III; L-tyrosine degradation IV (to 4-methylphenol); L-tyrosine degradation V (reductive Stickland reaction); atromentin biosynthesis; indole-3-acetate biosynthesis II; indole-3-acetate biosynthesis VI (bacteria); odd iso-branched-chain fatty acid biosynthesis; rosmarinic acid biosynthesis I

Protein in Corynebacterium glutamicum: hisC (Q9KJU4) [Marienhagen 2008]
Substrates and products in Corynebacterium glutamicum: 3-(4-hydroxyphenyl)-2-oxopropanoate + L-glutamate -> L-tyrosine + 2-oxoglutarate [Marienhagen 2008]; 3-indole-2-oxopropanoate + L-glutamate -> L-tryptophan + 2-oxoglutarate [Marienhagen 2008]; 4-methyl-2-oxopentanoate + L-alanine -> L-leucine + pyruvate [Marienhagen 2008]; 4-methyl-2-oxopentanoate + L-asparagine -> L-leucine + 2-oxosuccinamic acid [Marienhagen 2008]; 4-methyl-2-oxopentanoate + L-glutamate -> L-leucine + 2-oxoglutarate [Marienhagen 2008]; L-glutarate + 2-oxobutanoate -> 2-oxoglutarate + 2-aminobutanoate [Marienhagen 2008]; L-histidinol phosphate + 2-oxoglutarate -> 3-(imidazol-4-yl)-2-oxopropyl phosphate + L-glutamate [Marienhagen 2008]; no substrate: 3-methyl-2-oxopentanoate, 3-methyl-2-oxobutanoate [Marienhagen 2008]; phenylpyruvate + L-glutamate -> L-phenylalanine + 2-oxoglutarate [Marienhagen 2008]
KM in Corynebacterium glutamicum: 0.89 mM for L-histidinol phosphate (wild-type) [Marienhagen 2008]; 1.3 mM for L-histidinol phosphate (mutant Y123F) [Marienhagen 2008]; 2.2 mM for L-histidinol phosphate (mutant Y257F) [Marienhagen 2008]; 6.7 mM for L-histidinol phosphate (mutant Y21F) [Marienhagen 2008]; 9.1 mM for L-histidinol phosphate (mutant N99D) [Marienhagen 2008]; 22.2 mM for L-phenylalanine (mutant Y257F) [Marienhagen 2008]; 25.5 mM for L-phenylalanine (mutant Y21F) [Marienhagen 2008]; 27.5 mM for L-phenylalanine (mutant Y123F) [Marienhagen 2008]; 32.8 mM for L-leucine (mutant Y257F) [Marienhagen 2008]; 53.4 mM for L-leucine (mutant Y123F) [Marienhagen 2008]; 55.8 mM for L-leucine (mutant N99D) [Marienhagen 2008]; 71.4 mM for L-phenylalanine (mutant N99D) [Marienhagen 2008]; 80.8 mM for L-leucine (mutant Y21F) [Marienhagen 2008]; 94.9 mM for L-leucine (wild-type) [Marienhagen 2008]; 106 mM for L-phenylalanine (wild-type) [Marienhagen 2008]
kcat in Corynebacterium glutamicum: 0.39 s-1 for L-histidinol phosphate (mutant Y123F) [Marienhagen 2008]; 0.51 s-1 for L-histidinol phosphate (mutant Y257F) [Marienhagen 2008]; 0.59 s-1 for L-phenylalanine (mutant Y123F) [Marienhagen 2008]; 0.66 s-1 for L-leucine (mutant Y123F) [Marienhagen 2008]; 0.68 s-1 for L-phenylalanine (mutant Y257F) [Marienhagen 2008]; 0.69 s-1 for L-leucine (mutant Y257F) [Marienhagen 2008]; 0.87 s-1 for L-phenylalanine (mutant Y21F) [Marienhagen 2008]; 1.18 s-1 for L-histidinol phosphate (wild-type) [Marienhagen 2008]; 1.6 s-1 for L-leucine (mutant N99D) [Marienhagen 2008]; 1.72 s-1 for L-leucine (mutant Y21F) [Marienhagen 2008]; 1.86 s-1 for L-histidinol phosphate (mutant N99D) [Marienhagen 2008]; 1.93 s-1 for L-histidinol phosphate (mutant Y21F) [Marienhagen 2008]; 2.22 s-1 for L-phenylalanine (mutant N99D) [Marienhagen 2008]; 3.27 s-1 for L-leucine (wild-type) [Marienhagen 2008]; 4.1 s-1 for L-phenylalanine (wild-type) [Marienhagen 2008]
Specific activity in Corynebacterium glutamicum: 0.1 µmol/min/mg (substrates 4-methyl-2-oxopentanoate, L-alanine) [Marienhagen 2008]; 0.2 µmol/min/mg (substrates L-glutarate, 2-oxobutanoate) [Marienhagen 2008]; 0.3 µmol/min/mg (substrates 3-indole-2-oxopropanoate, L-glutamate) [Marienhagen 2008]; 0.4 µmol/min/mg (substrates 4-methyl-2-oxopentanoate, L-asparagine) [Marienhagen 2008]; 0.5 µmol/min/mg (substrates 3-(4-hydroxyphenyl)-2-oxopropanoate, L-glutamate) [Marienhagen 2008]; 1.4 µmol/min/mg (substrates 4-methyl-2-oxopentanoate, L-glutamate) [Marienhagen 2008]; 1.5 µmol/min/mg (substrates phenylpyruvate, L-glutamate) [Marienhagen 2008]; 2.8 µmol/min/mg (substrates L-histidinol phosphate, 2-oxoglutarate) [Marienhagen 2008]
Variants in Corynebacterium glutamicum: N99D (6fold reduction in ratio kcat to Km for substrates L-histidinol phosphate, 2-oxoglutarate) [Marienhagen 2008]; Y123F (4fold reduction in ratio kcat to Km for substrates L-histidinol phosphate, 2-oxoglutarate) [Marienhagen 2008]; Y21F (10fold reduction in ratio kcat to Km for substrates L-histidinol phosphate, 2-oxoglutarate) [Marienhagen 2008]; Y257F (5fold reduction in ratio kcat to Km for substrates L-histidinol phosphate, 2-oxoglutarate) [Marienhagen 2008]
Crystal structure in Corynebacterium glutamicum: apo histidinol-phosphate aminotransferase the internal PLP aldimine adduct and a pyridoxamine 5'-phosphate enzyme complex at resolutions of 2.2 A, 2.1 A and 1.8 A, respectively. The hydrogen bond between the side chain of residue Y21 and the phosphate group of histidinol phosphate is important for recognition of the natural substrate and discrimination against other potential amino donors. Residue N99 does not contribute to the specific recognition of the amino-acid donor. Residues Y123 and Y257 interact with the substrate through van der Waals-interactions [Marienhagen 2008]

Protein in Zymomonas mobilis: studied in [Gu 1995]
Reaction and mechanism in Zymomonas mobilis: L-histidinol phosphate + 2-oxoglutarate = 3-(imidazol-4-yl)-2-oxopropyl phosphate + L-glutamate (mechanism) [Gu 1995]
Substrates and products in Zymomonas mobilis: L-histidine + 2-oxoglutarate -> 3-(imidazol-4-yl)-2-oxopropanoate + L-glutamate [Gu 1995]; L-histidinol phosphate + 2-oxoglutarate -> 3-(imidazol-4-yl)-2-oxopropyl phosphate + L-Glu [Gu 1995]; L-histidinol phosphate + 4-hydroxyphenylpyruvate -> 3-(imidazol-4-yl)-2-oxopropyl phosphate + L-tyrosine [Gu 1995]; L-histidinol phosphate + oxaloacetate -> 3-(imidazol-4-yl)-2-oxopropyl phosphate + L-aspartate [Gu 1995]; L-histidinol phosphate + phenylpyruvate -> 3-(imidazol-4-yl)-2-oxopropyl phosphate + L-phenylalanine [Gu 1995]; L-histidinol phosphate + pyruvate -> 3-(imidazol-4-yl)-2-oxopropyl phosphate + L-Ala [Gu 1995]; L-leucine + 2-oxoglutarate -> 4-methyl-2-oxopentanoate + L-glutamate [Gu 1995]; L-phenylalanine + 2-oxoglutarate -> phenylpyruvate + L-glutamate [Gu 1995]; L-tyrosine + 2-oxoglutarate -> 3-(4-hydroxyphenyl)-2-oxopropanoate + glutamate [Gu 1995]
Cofactors in Zymomonas mobilis: pyridoxal 5'-phosphate (removal of cofactor triggers irreversible denaturation) [Gu 1995]
KM in Zymomonas mobilis: 0.17 mM for L-histidinol phosphate (pH 7, 37°C) [Gu 1995]; 3.39 mM for tyrosine (pH 7, 37°C) [Gu 1995]; 43.48 mM for phenylalanine (pH 7, 37°C) [Gu 1995]
Specific activity in Zymomonas mobilis: 7 µmol/min/mg (2-oxoglutarate + histidinol-phosphate) [Gu 1995]; 7.11 µmol/min/mg (4-hydroxyphenylpyruvate + histidinol-phosphate) [Gu 1995]; 11.6 µmol/min/mg (2-oxoglutarate + phenylalanine) [Gu 1995]; 11.6 µmol/min/mg (2-oxoglutarate + tyrosine) [Gu 1995]; 18.24 µmol/min/mg [Gu 1995]
Subunits in Zymomonas mobilis: dimer (2 * 40000, homodimer, SDS-PAGE) [Gu 1995]
Molecular weight in Zymomonas mobilis: 40000 Da (2 * 40000, homodimer, SDS-PAGE) [Gu 1995]; 85000 Da (gel filtration) [Gu 1995]
pH optimum in Zymomonas mobilis: 8 [Gu 1995]
Thermal stability in Zymomonas mobilis: 50 °C (no loss of activity for 2 min) [Gu 1995]; 55 °C (enzyme loses activity when incubated above 55°C for 2 min) [Gu 1995]
Storage in Zymomonas mobilis: -20°C over night and thawing on ice: 98% loss of activity [Gu 1995]; -80°C no loss of activity after several months when stored in 10% glycerol [Gu 1995]; -80°C over night and thawing on ice: 58% loss of activity [Gu 1995]
Purification in Zymomonas mobilis: recombinant protein [Gu 1995]

Protein in Salmonella enterica subsp. enterica serovar Typhimurium: derepressed histidine auxotroph [Martin 1967a, Henderson 1973]; studied in [Hsu 1989, Martin 1967b, Henderson 1974]; pyridoxin auxotroph strain [Roberts 1973]
Reaction and mechanism in Salmonella enterica subsp. enterica serovar Typhimurium: L-histidinol phosphate + 2-oxoglutarate = 3-(imidazol-4-yl)-2-oxopropyl phosphate + L-glutamate (ping-pong bi bi mechanism) [Hsu 1989]
Natural substrates and products in Salmonella enterica subsp. enterica serovar Typhimurium: 3-(imidazol-4-yl)-2-oxopropyl phosphate + L-glutamate -> L-histidinol phosphate + 2-oxoglutarate (eighth step in histidine biosynthesis) [Martin 1967a]
Substrates and products in Salmonella enterica subsp. enterica serovar Typhimurium: L-histidinol phosphate + 2-oxoglutarate -> 3-(imidazol-4-yl)-2-oxopropyl phosphate + L-Glu [Martin 1967a, Martin 1967b, Henderson 1973]; beta-chloro-L-alanine -> pyruvate + NH3 + Cl- [Hsu 1989]
Cofactors in Salmonella enterica subsp. enterica serovar Typhimurium: pyridoxal 5'-phosphate (a pyridoxal phosphate protein) [Martin 1967a, Hsu 1989, Henderson 1973]; pyridoxal 5'-phosphate (1 pyridoxal phosphate group associated with each molecule of enzyme) [Martin 1967a]; pyridoxal 5'-phosphate (sequence of pyridoxal phosphate binding site) [Hsu 1989]; pyridoxal 5'-phosphate (2 mol of pyridoxal phosphate per mol of enzyme) [Henderson 1973]; pyridoxal 5'-phosphate [Roberts 1973]
Specific activity in Salmonella enterica subsp. enterica serovar Typhimurium: 1885 µmol/min/mg [Martin 1967a]; 52.8 µmol/min/mg [Henderson 1973]; 40 µmol/min/mg [Henderson 1974]
Subunits in Salmonella enterica subsp. enterica serovar Typhimurium: marked tendency to polymerize upon ageing [Martin 1967a]; dimer (2 * 25300-37000, nonidentical, equilibrium centrifugation in guanidine-HCl, sedimentation velocity in guanidine-HCl, viscosity analysis in guanidine-HCl) [Martin 1967b]; dimer (2 * 37000, SDS-PAGE) [Henderson 1973]
Molecular weight in Salmonella enterica subsp. enterica serovar Typhimurium: 59000 Da (equilibrium centrifugation, pyridoxal phosphate analysis, spectrophotometric assay, phosphate analysis, viscometry) [Martin 1967a]; 37000 Da (2 * 37000, SDS-PAGE) [Henderson 1973]; 74000 Da (sedimentation equilibrium measurement) [Henderson 1973]; 37000 Da (sedimentation equilibrium) [Roberts 1973]
Temperature optimum in Salmonella enterica subsp. enterica serovar Typhimurium: 37 °C (assay at) [Martin 1967a, Henderson 1973]
pH stability in Salmonella enterica subsp. enterica serovar Typhimurium: 6 (unstable below) [Martin 1967a]
Thermal stability in Salmonella enterica subsp. enterica serovar Typhimurium: 37 °C (holoenzyme and apoenzyme are stable for 15 min) [Roberts 1973]; 45 °C (holoenzyme loses 15% activity after 5 min, apoenzyme loses 70% activity after 5 min) [Roberts 1973]
Purification in Salmonella enterica subsp. enterica serovar Typhimurium: from derepressed histidine auxotrophs, 95% pure [Martin 1967a]; use of omega-aminoalkylagaroses, 15fold purification in one step [Henderson 1974]
Renaturation in Salmonella enterica subsp. enterica serovar Typhimurium: holoenzyme and apoenzyme can be constituted in vitro with pyridoxal 5'-phosphate [Roberts 1973]

Protein in Mycobacterium tuberculosis: studied in [Nasir 2012]; hisC (P9WML7) [Nasir 2013, Nasir 2016, Park 2018]
Natural substrates and products in Mycobacterium tuberculosis: L-histidinol phosphate + 2-oxoglutarate -> 3-(imidazol-4-yl)-2-oxopropyl phosphate + L-glutamate [Park 2018]
Substrates and products in Mycobacterium tuberculosis: L-histidinol phosphate + 2-oxoglutarate -> 3-(imidazol-4-yl)-2-oxopropyl phosphate + L-Glu [Nasir 2016]; L-phenylalanine + 2-oxoglutarate -> phenylpyruvate + L-glutamate [Nasir 2016]; L-tyrosine + 2-oxoglutarate -> 3-(4-hydroxyphenyl)-2-oxopropanoate + glutamate [Nasir 2016]
Inhibitors (-) in Mycobacterium tuberculosis: 2-(N-morpholino)ethanesulfonic acid (specific inhibitor) [Nasir 2016]
KM in Mycobacterium tuberculosis: 0.42 mM for L-histidinol phosphate (pH 8.4, 37°C) [Nasir 2016]; 7.1 mM for L-phenylalanine (pH 8.4, 37°C) [Nasir 2016]; 9.8 mM for L-tyrosine (pH 8.4, 37°C) [Nasir 2016]
kcat in Mycobacterium tuberculosis: 220 s-1 for L-phenylalanine (pH 8.4, 37°C) [Nasir 2016]; 426 s-1 for L-histidinol phosphate (pH 8.4, 37°C) [Nasir 2016]; 3100 s-1 for L-tyrosine (pH 8.4, 37°C) [Nasir 2016]
kcat/KM in Mycobacterium tuberculosis: 30 mM-1 s-1 for L-phenylalanine (pH 8.4, 37°C) [Nasir 2016]; 320 mM-1 s-1 for L-tyrosine (pH 8.4, 37°C) [Nasir 2016]; 1020 mM-1 s-1 for L-histidinol phosphate (pH 8.4, 37°C) [Nasir 2016]
Variants in Mycobacterium tuberculosis: Y127F (about 20% of wild-type activity with L-histidinol phosphate, no significant loss of activity with phenylalanine) [Nasir 2016]
Subunits in Mycobacterium tuberculosis: dimer (HisC is a dimer in the crystal as well as in solution, crystallization data) [Nasir 2013]
Crystal structure in Mycobacterium tuberculosis: diffraction-quality crystals are grown using the hanging-drop vapour-diffusion technique. X-ray diffraction data are recorded to 2.45 A resolution [Nasir 2012]; to 3.08 A resolution, space group P3221 [Nasir 2013]; hydrophilic residues in the substrate binding pocket and N-terminal lid allow the entry and binding of its preferential substrate. The pyridoxal phosphate cofactor binds as an internal aldimine via a Schiff s base with epsilon-N of Lys232. The inhibitor 2-(N-morpholino)ethanesulfonic acid binds in the active site. The N-terminal lid is restructured upon binding of ligand, leading to a closed conformation of the enzyme necessary for the binding and probable catalysis of the substrate. The closing of the lid upon ligand binding causes Tyr25 to sweep into the active site region and interact with the ligand [Nasir 2016]
Cloning in Mycobacterium tuberculosis: HisC2 is overexpressed in Mycobacterium smegmatis [Nasir 2012]; expression in Mycobacterium smegmatis [Nasir 2013]
Purification in Mycobacterium tuberculosis: purified to homogeneity using nickel-nitrilotriacetic acid metal-affinity and gel filtration chromatography [Nasir 2012]
Names used in Mycobacterium tuberculosis: HisC2 [Nasir 2012]; histidinol phosphate aminotransferase [Nasir 2012]; HisC [Nasir 2013, Park 2018]; Rv1600 [Nasir 2013]; histidinol-phosphate aminotransferase [Park 2018]

Protein in Neurospora sp.: C141-T1710, C84, C141 [Ames 1956]
Substrates and products in Neurospora sp.: 3-(imidazol-4-yl)-2-oxopropyl phosphate + L-2-aminoadipate <=> L-histidinol phosphate + 2-oxoadipate (40% of the activity with L-glutamate) [Ames 1956]; 3-(imidazol-4-yl)-2-oxopropyl phosphate + L-arginine <=> L-histidinol phosphate + 2-oxo-5-guanidinopentanoate (33% of the activity with L-glutamate) [Ames 1956]; 3-(imidazol-4-yl)-2-oxopropyl phosphate + L-glutamine <=> L-histidinol phosphate + 4-carbamoyl-2-oxobutanoate (4% of the activity with L-glutamate) [Ames 1956]; 3-(imidazol-4-yl)-2-oxopropyl phosphate + L-histidine <=> L-histidinol phosphate + 3-(1H-imidazol-4-yl)-2-oxopropanoate (30% of the activity with L-glutamate) [Ames 1956]; L-histidinol phosphate + 2-oxo-5-guanidinopentanoate <=> 3-(imidazol-4-yl)-2-oxopropyl phosphate + L-arginine [Ames 1956]; L-histidinol phosphate + 2-oxoadipate <=> 3-(imidazol-4-yl)-2-oxopropyl phosphate + 2-aminoadipate (70% of the activity with 2-oxoglutarate) [Ames 1956]; L-histidinol phosphate + 2-oxoglutarate <=> 3-(imidazol-4-yl)-2-oxopropyl phosphate + L-Glu (product: i.e. imidazoleacetol phosphate + L-Glu) [Ames 1956]; no substrate: oxaloacetate, pyruvate [Ames 1956]
Cofactors in Neurospora sp.: pyridoxal 5'-phosphate (Km: 0.0012 mM) [Ames 1956]; pyridoxal 5'-phosphate (a pyridoxal phosphate protein) [Ames 1956]
Activators (+) in Neurospora sp.: omega-Methylpyridoxal phosphate (can replace pyridoxal phosphate, Km: 0.004 mM) [Ames 1956]
Inhibitors (-) in Neurospora sp.: Co2+ (0.004 M, 80% inhibition) [Ames 1956]; Cu2+ (0.004 M, 80% inhibition) [Ames 1956]; hydroxylamine (0.004 M, 80% inhibition) [Ames 1956]; iodoacetate (0.004 M, 95% inhibition) [Ames 1956]; Semicarbazide (0.004 M, 80% inhibition) [Ames 1956]
KM in Neurospora sp.: 1.1 mM for L-histidinol phosphate (pH 8.1, 37°C) [Ames 1956]; 1.2 mM for 2-oxoglutarate (pH 8.1, 37°C) [Ames 1956]
Specific activity in Neurospora sp.: 60.3 µmol/min/mg [Ames 1956]
pH optimum in Neurospora sp.: 8.1 (diphosphate buffer) [Ames 1956]; 8.4 (diethanolamine buffer) [Ames 1956]; 8.5 (triethanolamine buffer) [Ames 1956]
pH range in Neurospora sp.: 7.5-9 (pH 7.5: about 85% of activity maximum, pH 9.0: about 50% of activity maximum, diphosphate buffer) [Ames 1956]
Temperature optimum in Neurospora sp.: 37 °C (assay at) [Ames 1956]
Storage in Neurospora sp.: -20°C, stable for several months [Ames 1956]
Purification in Neurospora sp.: C141-T1710, C141 [Ames 1956]

Protein in Thermotoga maritima: hisC (Q9X0D0) (gene tmHspAT) [Fernandez 2004]
Reaction and mechanism in Thermotoga maritima: L-histidinol phosphate + 2-oxoglutarate = 3-(imidazol-4-yl)-2-oxopropyl phosphate + L-glutamate (mechanism via gem-diamino, aldimine, and ketimine reaction intermediates, active site structure analysis, overview) [Fernandez 2004]
Natural substrates and products in Thermotoga maritima: L-histidinol phosphate + 2-oxoglutarate <=> 3-(imidazol-4-yl)-2-oxopropyl phosphate + L-glutamate (catalytic reaction pathway, histidine biosynthesis) [Fernandez 2004]; enzyme might also catalyze the transamination reaction with other substrates generating aromatic amino acids in vivo [Fernandez 2004]
Substrates and products in Thermotoga maritima: L-histidinol phosphate + 2-oxoglutarate <=> 3-(imidazol-4-yl)-2-oxopropyl phosphate + L-glutamate [Fernandez 2004]; L-phenylalanine + 2-oxoglutarate <=> phenylpyruvate + L-glutamate (low activity with) [Fernandez 2004]; L-tryptophan + 2-oxoglutarate <=> 3-indole-2-oxopropanoate + L-glutamate [Fernandez 2004]; L-tyrosine + 2-oxoglutarate <=> 3-(4-hydroxyphenyl)-2-oxopropanoate + L-glutamate [Fernandez 2004]; no activity with L-histidine [Fernandez 2004]
Cofactors in Thermotoga maritima: pyridoxal 5'-phosphate (covalently bound) [Fernandez 2004]
KM in Thermotoga maritima: 0.8 mM for L-histidinol phosphate (pH 8.0, 20°C) [Fernandez 2004]; 2.3 mM for L-tyrosine (pH 8.0, 20°C) [Fernandez 2004]; 3.4 mM for L-tryptophan (pH 8.0, 20°C) [Fernandez 2004]; 38 mM for L-phenylalanine (pH 8.0, 20°C) [Fernandez 2004]
kcat in Thermotoga maritima: 0.009 s-1 for L-phenylalanine (pH 8.0, 25°C) [Fernandez 2004]; 0.014 s-1 for L-tryptophan (pH 8.0, 25°C) [Fernandez 2004]; 0.043 s-1 for L-tyrosine (pH 8.0, 25°C) [Fernandez 2004]; 0.046 s-1 for L-histidinol phosphate (pH 8.0, 25°C) [Fernandez 2004]
pH optimum in Thermotoga maritima: 8 (assay at) [Fernandez 2004]
Temperature optimum in Thermotoga maritima: 60 °C (above) [Fernandez 2004]
Crystal structure in Thermotoga maritima: wild-type and selenomethionine-labeled enzyme, with or without bound pyridoxal 5'-phosphate or pyridoxamine 5'-phosphate, sitting drop vapour diffusion method, 0.001 ml equal volumes of protein and reservoir solutions, 20°C, 50% v/v ethylene glycol, 5% w/v PEG 1000, sodium acetate, pH 5.1, 2-3 weeks, X-ray diffraction structure determination and analysis at 3.5 A resolution [Fernandez 2004]
Cloning in Thermotoga maritima: expression of wild-type and selenomethionine-labeled enzyme in Escherichia coli strain BL21(DE3) and B834(DE3), respectively [Fernandez 2004]
Purification in Thermotoga maritima: recombinant wild-type and selenomethionine-labeled enzyme from Escherichia coli strain BL21(DE3) and B834(DE3), respectively [Fernandez 2004]
Names used in Thermotoga maritima: histidinol-phosphate aminotransferase [Fernandez 2004]; HspAT [Fernandez 2004]

Protein in Bacillus subtilis: studied in [Weigent 1976]
Reaction and mechanism in Bacillus subtilis: L-histidinol phosphate + 2-oxoglutarate = 3-(imidazol-4-yl)-2-oxopropyl phosphate + L-glutamate (ping-pong bi bi mechanism) [Weigent 1976]
Substrates and products in Bacillus subtilis: L-histidinol phosphate + 2-oxoglutarate -> 3-(imidazol-4-yl)-2-oxopropyl phosphate + L-Glu [Weigent 1976]; L-phenylalanine + 2-oxoglutarate -> phenylpyruvate + L-glutamate [Weigent 1976]; L-tryptophan + 2-oxoglutarate -> 3-indole-2-oxopropanoate + L-glutamate [Weigent 1976]; L-tyrosine + 2-oxoglutarate -> 3-(4-hydroxyphenyl)-2-oxopropanoate + L-glutamate [Weigent 1976]
Cofactors in Bacillus subtilis: pyridoxal 5'-phosphate (a pyridoxal phosphate protein) [Weigent 1976]; pyridoxal 5'-phosphate (0.0022 mM) [Weigent 1976]
Inhibitors (-) in Bacillus subtilis: L-glutamate (competitive to tyrosine) [Weigent 1976]
KM in Bacillus subtilis: 0.15 mM for L-histidinol phosphate [Weigent 1976]; 0.71 mM for L-tyrosine [Weigent 1976]; 2.5 mM for L-phenylalanine [Weigent 1976]; 7.1 mM for 2-oxoglutarate [Weigent 1976]
Specific activity in Bacillus subtilis: 325 µmol/min/mg [Weigent 1976]
Molecular weight in Bacillus subtilis: 33000 Da (gel filtration) [Weigent 1976]
pH optimum in Bacillus subtilis: 7.1 [Weigent 1976]
pH stability in Bacillus subtilis: 6-8.5 (stable overnight) [Weigent 1976]
Thermal stability in Bacillus subtilis: 55 °C (4 min, more than 90% loss of activity, 10 min, in presence of pyridoxal 5'-phosphate, 75% loss of activity) [Weigent 1976]
Storage in Bacillus subtilis: 0°C, 1 month, 30% loss of activity [Weigent 1976]
Purification in Bacillus subtilis: 220fold [Weigent 1976]

Protein in Escherichia coli: hisC (P06986) [Haruyama 2001, Sivaraman 2001]; studied in [Mizuguchi 2003]
Natural substrates and products in Escherichia coli: 3-(imidazol-4-yl)-2-oxopropyl phosphate + L-glutamate -> L-histidinol phosphate + 2-oxoglutarate (histidine pathway) [Haruyama 2001]
Substrates and products in Escherichia coli: L-histidinol phosphate + 2-oxoglutarate -> 3-(imidazol-4-yl)-2-oxopropyl phosphate + L-Glu (product: i.e. imidazoleacetol phosphate + L-Glu) [Haruyama 2001]; L-histidinol phosphate + 2-oxoglutarate -> 3-(imidazol-4-yl)-2-oxopropyl phosphate + L-Glu [Sivaraman 2001]
Variants in Escherichia coli: K214A (increased pKa) [Mizuguchi 2003]; N157A (increased pKa) [Mizuguchi 2003]; N157A/R335L (increased pKa) [Mizuguchi 2003]; R335L (increased pKa) [Mizuguchi 2003]
Subunits in Escherichia coli: dimer (homodimer, crystallization experiments) [Haruyama 2001]; dimer (homodimer, dynamic light scattering experiments) [Sivaraman 2001]
Molecular weight in Escherichia coli: 60000 Da (dynamic light scattering experiments) [Sivaraman 2001]
Crystal structure in Escherichia coli: native and complexed with L-histidinol phosphate or N-(5'-phosphopyridoxyl)-L-glutamate, hanging drop vapor diffusion method [Haruyama 2001]; hanging drop vapor diffusion method [Sivaraman 2001]
Purification in Escherichia coli: wild-type and mutant enzymes [Mizuguchi 2003]

Protein in Nicotiana tabacum: HPA (O82030) [El Malki 2001]
Specific activity in Nicotiana tabacum: 0.01266 µmol/min/mg (protein extract after expression in wild-type Escherichia coli DH5alpha) [El Malki 2001]
Localisation in Nicotiana tabacum: chloroplast [El Malki 2001]
Molecular weight in Nicotiana tabacum: 45400 Da (calculated from nucleotide sequence) [El Malki 2001]; 53000 Da (SDS-PAGE) [El Malki 2001]

Protein in Mycobacterium tuberculosis H37Rv: hisC (P9WML7) [Nasir 2013, Nasir 2016, Park 2018]
Natural substrates and products in Mycobacterium tuberculosis H37Rv: L-histidinol phosphate + 2-oxoglutarate -> 3-(imidazol-4-yl)-2-oxopropyl phosphate + L-glutamate [Park 2018]
Substrates and products in Mycobacterium tuberculosis H37Rv: L-histidinol phosphate + 2-oxoglutarate -> 3-(imidazol-4-yl)-2-oxopropyl phosphate + L-Glu [Nasir 2016]; L-phenylalanine + 2-oxoglutarate -> phenylpyruvate + L-glutamate [Nasir 2016]; L-tyrosine + 2-oxoglutarate -> 3-(4-hydroxyphenyl)-2-oxopropanoate + glutamate [Nasir 2016]

Protein in Arabidopsis thaliana: studied in [Mo 2006]
Natural substrates and products in Arabidopsis thaliana: complete knockout of AtHPA1 is lethal for embryo [Mo 2006]
Source tissue in Arabidopsis thaliana: root [Mo 2006]
Names used in Arabidopsis thaliana: AtHPA1 [Mo 2006]

References:
[Weigent 1976] Weigent, D.A.; Nester, E.W. Purification and properties of two aromatic aminotransferases in Bacillus subtilis (1976), J. Biol. Chem., 251, 6974-6980.
[Ames 1956] Ames, B.N.; Horecker, B.L. Biosynthesis of histidine: imidazoleacetol phosphate transaminase (1956), J. Biol. Chem., 220, 113-128.
[Martin 1967a] Martin, R.G.; Goldberger, R.F. Imidazolylacetolphosphate:L-glutamate aminotransferase. Purification and physical properties (1967), J. Biol. Chem., 242, 1168-1174.
[Hsu 1989] Hsu, L.C.; Okamoto, M.; Snell, E.E. L-Histidinol phosphate aminotransferase from Salmonella typhimurium. Kinetic behavior and sequence at the pyridoxal-P binding site (1989), Biochimie, 71, 477-489.
[Martin 1967b] Martin, R.G.; Voll, M.J.; Appella, E. Imidazolylacetolphosphate:L-glutamate aminotransferase. Composition and substructure (1967), J. Biol. Chem., 242, 1175-1181.
[Henderson 1973] Henderson, G.B.; Snell, E.E. Crystalline L-histidinol phosphate aminotransferase from Salmonella typhimurium. Purification and subunit structure (1973), J. Biol. Chem., 248, 1906-1911.
[Henderson 1974] Henderson, G.B.; Shaltiel, S.; Snell, E.E. Omega-aminoalkylagaroses in the purification of L-histidinol-phosphate aminotransferase (1974), Biochemistry, 13, 4335-4338.
[Roberts 1973] Roberts, J.H.; Levin, A.P. Imidazolylacetolphosphate aminotransferase. Properties of the apoprotein produced in a pyridoxine auxotroph of Salmonella typhimurium (1973), J. Biol. Chem., 248, 77408-7753.
[El Malki 2001] El Malki, F.; Jacobs, M. Molecular characterization and expression study of a histidine auxotrophic mutant (his1-) of Nicotiana plumbaginifolia (2001), Plant Mol. Biol., 45, 191-199.
[Gu 1995] Gu, W.; Zhao, G.; Eddy, C.; Jensen, R.A. Imidazole acetol phosphate aminotransferase in Zymomonas mobilis: molecular genetic, biochemical, and evolutionary analyses (1995), J. Bacteriol., 177, 1576-1584.
[Haruyama 2001] Haruyama, K.; Nakai, T.; Miyahara, I.; Hirotsu, K.; Mizuguchi, H.; Hayashi, H.; Kagamiyama, H. Structures of Escherichia coli histidinol-phosphate aminotransferase and its complexes with histidinol-phosphate and N-(5'-phosphopyridoxyl)-L-glutamate: double substrate recognition of the enzyme (2001), Biochemistry, 40, 4633-4644.
[Mizuguchi 2003] Mizuguchi, H.; Hayashi, H.; Miyahara, I.; Hirotsu, K.; Kagamiyama, H. Characterization of histidinol phosphate aminotransferase from Escherichia coli (2003), Biochim. Biophys. Acta, 1647, 321-324.
[Sivaraman 2001] Sivaraman, J.; Li, Y.; Larocque, R.; Schrag, J.D.; Cygler, M.; Matte, A. Crystal structure of histidinol phosphate aminotransferase (HisC) from Escherichia coli, and its covalent complex with pyridoxal-5'-phosphate and l-histidinol phosphate (2001), J. Mol. Biol., 311, 761-776.
[Fernandez 2004] Fernandez, F.J.; Vega, M.C.; Lehmann, F.; Sandmeier, E.; Gehring, H.; Christen, P.; Wilmanns, M. Structural studies of the catalytic reaction pathway of a hyperthermophilic histidinol-phosphate aminotransferase (2004), J. Biol. Chem., 279, 21478-21488.
[Mo 2006] Mo, X.; Zhu, Q.; Li, X.; Li, J.; Zeng, Q.; Rong, H.; Zhang, H.; Wu, P. The hpa1 mutant of Arabidopsis reveals a crucial role of histidine homeostasis in root meristem maintenance (2006), Plant Physiol., 141, 1425-1435.
[Marienhagen 2008] Marienhagen, J.; Sandalova, T.; Sahm, H.; Eggeling, L.; Schneider, G. Insights into the structural basis of substrate recognition by histidinol-phosphate aminotransferase from Corynebacterium glutamicum (2008), Acta Crystallogr. Sect. D, 64, 675-685.
[Nasir 2012] Nasir, N.; Vyas, R.; Chugh, C.; Ahangar, M.S.; Biswal, B.K. Molecular cloning, overexpression, purification, crystallization and preliminary X-ray diffraction studies of histidinol phosphate aminotransferase (HisC2) from Mycobacterium tuberculosis (2012), Acta Crystallogr. Sect. F, 68, 32-36.
[Nasir 2013] Nasir, N.; Vyas, R.; Biswal, B.K. Sample preparation, crystallization and structure solution of HisC from Mycobacterium tuberculosis (2013), Acta Crystallogr. Sect. F, 69, 445-448.
[Nasir 2016] Nasir, N.; Anant, A.; Vyas, R.; Biswal, B.K. Crystal structures of Mycobacterium tuberculosis HspAT and ArAT reveal structural basis of their distinct substrate specificities (2016), Sci. Rep., 6, 18880.
[Park 2018] Park, Y.J.; Kenney, G.E.; Schachner, L.F.; Kelleher, N.L.; Rosenzweig, A.C. Repurposed HisC aminotransferases complete the biosynthesis of some methanobactins (2018), Biochemistry, 57, 3515-3523 .